MNXR173189: beta-D-mannan hydrolases

Reaction: 2 beta-D-mannose (MNXM731842) = 1,4-beta-D-Mannan (MNXM741564) + H2O (WATER)
Not balanced or not checked.
Compounds:
- beta-D-mannose (MNXM731842; chebi:28563), C6H12O6, charge 0, SMILES OC[C@H]1O[C@@H](O)[C@@H](O)[C@@H](O)[C@@H]1O
- 1,4-beta-D-Mannan (MNXM741564; seedM:cpd12120)
- H2O (WATER; mnx:WATER), H2O, charge 0, SMILES [H]O[H]
EC numbers: 3.2.1.25 (beta-mannosidase)

The same reaction in each source database:
- ModelSEED rxn15184 (beta-D-mannan hydrolases; R01332): H2O + 1,4-beta-D-Mannan = 2 beta-D-Mannose
